# Melphalan
KEGG compound C07122

## Properties
Formula: C13H18Cl2N2O2
Exact mass: 304.0745
Mol weight: 305.20

## Pathways
Chemical carcinogenesis - DNA adducts (map05204)

## Networks
DNA adduct formation (cancer) (nt06250)

## Comment
Same as: D00369

## Cross-references
CAS: 148-82-3
PubChem: 9332
